Transfection with Plasmid-Encoding lncRNA-SLERCC nanoparticle-mediated delivery suppressed tumor progression in renal cell carcinoma
Transfection with Plasmid-Encoding lncRNA-SLERCC nanoparticle-mediated delivery suppressed tumor progression in renal cell carcinoma. Weipu Mao, et al. J Exp Clin Cancer Res. 2022;41:252. PMC9389749, F1

Schematic illustration of PSPM-NPs and SLERCC in RCC progression. High DNMT3A was recruited at the SLERCC promoter, which induced aberrant hypermethylation, leading to downregulation of SLERCC expression in RCC. PSPM-NPs transfer SLERCC plasmids into cells by recognizing MUC12 molecules on the RCC cell membrane surface. Elevated SLERCC can directly interact with UPF1 to activate the Wnt/β-catenin signaling pathway, which in turn inhibits RCC metastasis and angiogenesis. Abbreviations: PSPM-NPs, Plasmid-SLERCC@PDA@MUC12 nanoparticles; RCC, Renal cell carcinoma

Text mining of the figure suggests these Homo sapiens genes: MUC12, BMI1, VEGFA, DNMT3A
Text mining of the figure suggests these Mus musculus genes: Ps, pr, Bmi1, Vegfa, Dnmt3a
